MNXR187723: reaction in the MetaNetX namespace

Reaction: H(+) (MNXM1) + (3R,4R)-4-(hydroxymethyl)-3-(6-methylheptanoyl)oxolan-2-one (MNXM35200) + NADPH (MNXM738702) = NADP(+) (MNXM5) + SCB1 (MNXM818432)
Mass and charge balanced.
Compounds:
- H(+) (MNXM1; mnx:PROTON), H, charge 1, SMILES [H+]
- (3R,4R)-4-(hydroxymethyl)-3-(6-methylheptanoyl)oxolan-2-one (MNXM35200; chebi:73982), C13H22O4, charge 0, SMILES CC(C)CCCCC(=O)[C@@H]1C(=O)OC[C@H]1CO
- NADPH (MNXM738702; chebi:57783), C21H26N7O17P3, charge -4, SMILES NC(=O)C1=CN([C@@H]2O[C@H](COP(=O)([O-])OP(=O)([O-])OC[C@H]3O[C@@H](N4C=NC5=C4N=CN=C5N)[C@H](OP(=O)([O-])[O-])[C@@H]3O)[C@@H](O)[C@H]2O)C=CC1
- NADP(+) (MNXM5; chebi:58349), C21H25N7O17P3, charge -3, SMILES NC(=O)C1=CC=C[N+]([C@@H]2O[C@H](COP(=O)([O-])OP(=O)([O-])OC[C@H]3O[C@@H](N4C=NC5=C4N=CN=C5N)[C@H](OP(=O)([O-])[O-])[C@@H]3O)[C@@H](O)[C@H]2O)=C1
- SCB1 (MNXM818432; chebi:156000), C13H24O4, charge 0, SMILES CC(C)CCCC[C@@H](O)[C@@H]1C(=O)OC[C@H]1CO
EC numbers: 1.1.1.eb

The same reaction in each source database:
- MetaCyc RXN-18647: SCB1 + NADP+ <= 2-isocapryloyl-3R-hydroxymethyl-gamma-butyrolactone + NADPH + H+
- ModelSEED rxn47926: NADP + (3R,4R)-3-[(1R)-1-hydroxy-6-methylheptyl]-4-(hydroxymethyl)oxolan-2-one = NADPH + H+ + 2-isocapryloyl-3R-hydroxymethyl-gamma-butyrolactone
